Reaction catalysed:
- altemicidin + L-isoleucyl-tRNA(Ile) = SB-203207 + tRNA(Ile) + 2 H(+)
Rhea reactions: altemicidin + L-isoleucyl-tRNA(Ile) = SB-203207 + tRNA(Ile) + 2 H(+) (RHEA:82255)
Pathways recorded on its proteins:
- Antibiotic biosynthesis (1)

Swiss-Prot proteins (1 in 1 organisms):
- Streptomyces sp: sbzA (P0DY31)

This is EC 2.3.2.39, altemicidin L-isoleucyltransferase.
Class: Transferases (EC 2.-.-.-) > Acyltransferases (EC 2.3.-.-) > Aminoacyltransferases (EC 2.3.2.-)
Comments:
- The enzyme, isolated from the bacterium Streptomyces sp. NCIMB40513, catalyzes the N-aminoacyl transfer of L-isoleucine from a charged isoleucine tRNA onto the primary sulfonamide group of the monoterpene alkaloid altemicidin.
